Regulon: LexA regulon
Organism: Paracoccus denitrificans PD1222
Source: RegPrecise 3
Regulator type: Transcription factor
Regulation mode: repressor
Size: 12 genes in 7 operons
Method: comparative genomics reconstruction; positions are relative to the first gene's start codon
Biological process: SOS response
Effector: DNA damage
Regulator family: LexA
Regulator locus tag: Pden_2142
Regulog: LexA - Rhodobacterales

Regulated operons:
Operon imuA-imuB-dnaE2
  Site: GAACAAATCAGGAAC at -56 (score 0.7)
  imuA (Pden_4289): Predicted RecA/RadA recombinase
  imuB (Pden_4290): DNA polymerase-like protein PA0670
  dnaE2 (Pden_4291): DNA polymerase III alpha subunit (EC 2.7.7.7)
Operon lexA
  Site: GAACAATCAACGAAC at -47 (score 1.4)
  lexA (Pden_2142): SOS-response repressor and protease LexA (EC 3.4.21.88)
Operon recA
  Site: GAACAACCCGTGAAC at -77 (score 1)
  recA (Pden_0597): Recombinase A
Operon ruvC-ruvA-htpx-ruvB
  Site: GTTCGCCTTTCGTGC at -44 (score 5.1)
  ruvC (Pden_0696): Crossover junction endodeoxyribonuclease RuvC (EC 3.1.22.4)
  ruvA (Pden_0695): Holliday junction DNA helicase RuvA
  htpx (Pden_0694): Zn-dependent protease with chaperone function
  ruvB (Pden_0693): Holliday junction DNA helicase RuvB
Operon uvrA
  Site: GTTCCTGTGATGTTC at -81 (score 4.7)
  uvrA (Pden_2252): Excinuclease ABC subunit A
Operon PF04055
  Site: GTTCTCTAAATGTTC at -27 (score 4.8)
  PF04055 (Pden_3951): Radical SAM domain protein
Operon PF06319
  Site: GTTTCCGTTTCGTTC at -26 (score 4.8)
  PF06319 (Pden_1550): Transcription elongation factor
